arginine decarboxylase
KEGG ortholog K02626
Symbol: pdaD
EC: 4.1.1.19

Reactions catalysed
L-Arginine <=> Agmatine + CO2 (R00566)

Pathways
Arginine and proline metabolism (map00330)
Metabolic pathways (map01100)
Biosynthesis of secondary metabolites (map01110)

Modules
Polyamine biosynthesis, arginine => agmatine => putrescine => spermidine (M00133)

Functional classification
Enzymes > 4. Lyases > 4.1  Carbon-carbon lyases > 4.1.1  Carboxy-lyases > 4.1.1.19  arginine decarboxylase

Cross-references
COG: COG1945
GO: 0008792

References
Graham DE et al. Methanococcus jannaschii uses a pyruvoyl-dependent arginine decarboxylase in polyamine biosynthesis. J Biol Chem 277:23500-7 (2002) doi:10.1074/jbc.M203467200
Giles TN and Graham DE. Characterization of an acid-dependent arginine decarboxylase enzyme from Chlamydophila pneumoniae. J Bacteriol 189:7376-83 (2007) doi:10.1128/JB.00772-07
